A mathematical model

Compartments: nucleus (size 5.19e-13); cytoplasm (size 3.302e-12); cytoplasm <-> nucleus (size 104)

Species
- YAP [cytoplasm]: symbol TAZ; initial 0
- YAPn [nucleus]: symbol TAZn; initial 0
- pYAP [cytoplasm]: symbol pTAZ; initial 0
- pYAPn [nucleus]: symbol pTAZn; initial 0

Reactions
1. YAP translation: (nothing) => YAP [cytoplasm]
   rate = v
   with v = 0.01
2. pYAP degradation: pYAP [cytoplasm] => (nothing)
   rate = k1 * pTAZ
   with k1 = 0.004
3. YAP import: YAP [cytoplasm] => YAPn [nucleus]
   rate = k1 * TAZ
   with k1 = 7.5e-15
4. pYAPn export: pYAPn [nucleus] => pYAP [cytoplasm]
   rate = k1 * pTAZn
   with k1 = 1.6e-15
5. pYAPn dephosphorylation: pYAPn [nucleus] => YAPn [nucleus]
   rate = k1 * pTAZn
   with k1 = 0.5
6. YAPn phosphorylation: YAPn [nucleus] => pYAPn [nucleus]
   rate = k1 * TAZn
   with k1 = 0.2

Functions
- Constant_flux__irreversible(v) = v

Parameters
x = 0 um; y = 0 um; TAZ_diffusionConstant = 10 diffusion constant units; TAZn_diffusionConstant = 10 diffusion constant units; pTAZ_diffusionConstant = 1 diffusion constant units; pTAZn_diffusionConstant = 1 diffusion constant units; z = 0 um

This is Wehling2022 - Alternative model for YAP/TAZ phosphorylation and transition between nuclear and cytoplasmic localization (BioModels MODEL2202080001).